C1x-C2x:*-*:C1x+C1y-C2x+C1y; C1x-C2x:*-*:C1x+C2y-C2x+C2y
KEGG reaction class RC03496 (atom-type changes at the reaction centre, the different atoms and the matched atoms)

[Substrate-product pairs]
  12alpha-Hydroxy-3-oxochola-4,6-dien-24-oyl-CoA / 12alpha-Hydroxy-3-oxochol-4-en-24-oyl-CoA
  3-Oxochola-4,6-dien-24-oyl-CoA / 3-Oxochol-4-en-24-oyl-CoA

[Reactions]
  12alpha-Hydroxy-3-oxochol-4-en-24-oyl-CoA + NAD+ <=> 12alpha-Hydroxy-3-oxochola-4,6-dien-24-oyl-CoA + NADH + H+ (R12108)
  3-Oxochol-4-en-24-oyl-CoA + NAD+ <=> 3-Oxochola-4,6-dien-24-oyl-CoA + NADH + H+ (R12106)
